Pathway figure: Sepsis and insights from clinical trials
Paper: Mechanisms of sepsis and insights from clinical trials. Nitin Seam, et al. Drug Discov Today Dis Mech. ;4(2):83-93. PMC2516940, Figure 2
Automatic matches of the figure's words to Homo sapiens gene names (unchecked): TLR4, MAL, MYD88, IRF3

Caption: Schematic representation of TLR4 signaling (adapted from and ). Lipopolysaccharide (LPS) binding to TLR4 stimulates both myeloid differentiation factor 88 (MyD88)-dependent and -independent pathways. The MyD88-dependent pathway involves activation of the IκB kinase (IKK) complex, which degrades the inhibitor of NF-κB IκB, allowing translocation of the NF-κB transcription factor to the nucleus. NF-κB binds to specific κB recognition sites and to coactivators, such as cAMP-response-element-binding-protein-binding-protein (CBP), that have intrinsic histone acetyltransferase (HAT) activity. The end result is acetylation of core histone H4, causing activation of gene transcription encoding multiple inflammatory proteins. The MyD88-independent pathway starts with engagement of Toll / IL-1 receptor domain (TIR) domain containing adaptor-inducing interferon-beta (TRIF) and TRIF-related adaptor molecule (TRAM), which activates TANK-binding-kinase-1 (TBK1). TBK1 phosphorylates interferon response factor 3 (IRF3), resulting in its translocation to the nucleus and subsequent activation of interferon-beta and other genes. Corticosteroids decrease inflammation by two mechanisms: 1). activation of glucocorticoid receptors (GR), resulting in translocation to the nucleus and binding to coactivators that inhibit HAT, 2). binding to glucocorticoid-response elements (GREs) in the promoter region of steroid-sensitive genes, resulting in increased transcription of anti-inflammatory genes.
